Caption: The pyomelanin biosynthetic pathway is divided into two processes. The first process is the synthesis of homogentisic acid (HGA) from methanol via three endogenous modules, including the central carbon metabolic pathway (Module I), shikimate pathway (Module Ⅱ), and HGA synthesis pathway (Module Ⅲ). The second process involves the oxidation and polymerization of HGA into pyomelanin. Xu5P, xylulose-5-phosphate; DHA, dihydroxyacetone; DHAP, dihydroxyacetone phosphate; G3P, glyceraldehyde 3-phosphate; 1,3PG, 1,3-Disphosphoglycerate; 3PG, 3-phosphoglycerate; 2PG, 2-phosphoglycerate; FBP, fructose 1,6-biphosphate; F6P, fructose-6-phosphate; G6P, glucose-6-phosphate; 6PGL, 6-Phosphogluconolactone; 6PG, 6-Phosphogluconic acid; Ru5P, ribulose 5-phosphate; R5P, ribose-5-phosphate; S7P, sedoheptulose 7-phosphate; E4P, erythrose-4-phosphate; PEP, phosphoenolpyruvate; DAHP, 3-deoxy D-arabino-2-heptulosonic acid 7-phosphate; EPSP, 5-enolpyruvylshikimate 3-phosphate; 4-HPP, para-hydroxy-phenylpyruvate; 4-HPAA, 4-hydroxyphenylacetaldehyde; 4-HPPA, hydroxyphenylpyruvic acid; HGA, homogentisic acid; ARO7G141S, tyrosine-feedback-insensitive chorismite mutase from Saccharomyces cerevisiae; YlTYRB, tyrosine aminotransferase from Yarrowia lipolytica; AfHPPD, 4-hydroxyphenylpyruvate dioxygenase from Alcaligenes faecalis
Paper: Biosynthesis of pyomelanin from methanol with engineered Komagataella phaffii and its characterizations. Xiangyu Zhu, et al. Nat Commun. 2026;17(NA). PMC13139375, F1
Pathway figure: Engineered metabolic pathway for the de novo biosynthesis of pyomelanin in Komagataella phaffii
